Reaction: thiosulfate (MNXM1094289) + ATP (MNXM3) = diphosphate (MNXM11) + Adenylylthiosulfate (MNXM166897)
Not balanced or not checked.
Compounds:
- thiosulfate (MNXM1094289; chebi:33542), HO3S2, charge -1, SMILES [H]SS(=O)(=O)[O-]
- ATP (MNXM3; chebi:30616), C10H12N5O13P3, charge -4, SMILES NC1=NC=NC2=C1N=CN2[C@@H]1O[C@H](COP(=O)([O-])OP(=O)([O-])OP(=O)([O-])[O-])[C@@H](O)[C@H]1O
- diphosphate (MNXM11; chebi:33019), HO7P2, charge -3, SMILES [H]OP(=O)([O-])OP(=O)([O-])[O-]
- Adenylylthiosulfate (MNXM166897; sabiorkM:28170)

The same reaction in each source database:
- SABIO-RK: ATP + Thiosulfate = Diphosphate + Adenylylthiosulfate

Names: sulfate adenylyltransferase
EC numbers: 2.7.7.4 (sulfate adenylyltransferase)
Source identifiers: SABIO-RK 12926
MetaNetX MNXR131603
